Organism: Salmonella choleraesuis (strain SC-B67)

Sub-pathway: D-ribose 5-phosphate from beta-D-ribopyranose
Step 1 of 2: D-ribose pyranase, gene rbsD (SCH_3794), UniProt Q57HW2, EC 5.4.99.62
  beta-D-ribopyranose = beta-D-ribofuranose [RHEA:25432]
  Location: Cytoplasm
  Function: Catalyzes the interconversion of beta-pyran and beta-furan forms of D-ribose.
  Evidence for the pathway: by sequence model

Pathway: D-ribose degradation (carbohydrate metabolism) in Salmonella choleraesuis (strain SC-B67).
